Kinase: EGFR (epidermal growth factor receptor)
Species: Bos taurus
Database: PhosphoSitePlus kinase-substrate dataset
Notation: residue and position, then seven residues on each side, with modifiable residues in lower case

Substrates (2):
- GRK2 (G protein-coupled receptor kinase 2): Y92 FyEEIKKyEKLETEE in RGS (in vivo and in vitro, human kinase); Y86 AKPLVEFyEEIKKyE in RGS (in vivo and in vitro, human kinase); Y13 AVLADVSyLMAMEKS (in vivo and in vitro, human kinase)
- PLCG1 (phospholipase C gamma 1): Y472 KLAEGSAyEEVPTSV (in vitro, human kinase); Y783 EGRNPGFyVEANPMP (in vitro, human kinase); Y771 IGTAEPDyGALyEGR (in vitro, human kinase); Y1254 EGsFEARyQQPFEDF (in vitro, human kinase)
